# MASA syndrome
KEGG disease H02178
Also called: X-linked hereditary spastic paraplegia
Category: Nervous system disease

MASA syndrome (mental retardation, aphasia, shuffling gait, and adducted thumbs) is an X-linked disorder. The main clinical features are summarised by the acronym. Mutations in the gene for neural cell adhesion molecule L1 (L1CAM) have been reported from families of MASA syndrome, X-linked recessive spastic paraplegia, and X-linked aqueductal stenosis or hydrocephalus (HSAS) and these syndromes form part of a clinical spectrum resulting from a heterogenous group of mutations in L1CAM.

Genes
  L1CAM (L1 cell adhesion molecule)

Pathways
  Axon guidance (hsa04360)
  Cell adhesion molecule (CAM) interaction (hsa04514)
  IGSF CAM signaling (hsa04517)

Networks
  IgSF CAM signaling (nt06546)

Parent group
  Hereditary spastic paraplegia
  L1 syndrome

Classification
  Human diseases in ICD-11 classification > 08 Diseases of the nervous system > Spinal cord disorders excluding trauma > 8B44  Degenerative myelopathic disorders
  Pathway-based classification of diseases > Cellular processes > nt06546  IgSF CAM signaling

Cross-references
  ICD-11: 8B44.02
  MeSH: C536029
  OMIM: 303350

References
  Bianchine JW and Lewis RC Jr. The MASA syndrome: a new heritable mental retardation syndrome. Clin Genet 5:298-306 (1974) PMID:4855169
  Jouet M et al. X-linked spastic paraplegia (SPG1), MASA syndrome and X-linked hydrocephalus result from mutations in the L1 gene. Nat Genet 7:402-7 (1994) PMID:7920659
  Winter RM et al. MASA syndrome: further clinical delineation and chromosomal localisation. Hum Genet 82:367-70 (1989) PMID:2737668
